The Archaeal/Bacterial 4 TMS Putative Holin (AB4Holin) Family (TC 1.E.72)

Transporter Classification Database family. Class 1: Channels/Pores; subclass 1.E: Holins.

The Archaeal/Bacterial 4 TMS Putative Holin (AB4Holin) Family The AB-4Holin family includes many small proteins, all of which have 4 TMSs per polypeptide chain. Homology with SMR-like proteins has been considered but not established, while sequence similarities with holins in Holin III Superfamily are considerable. Additional bacterial homologues may be found in other TC Families containing 4 TMS members. Other homologs may have 3 TMSs because these sequences are not complete. TC family 9.B.106 members have 3 or 4 TMSs with C-terminal hydrophylic domains, and the N-terminal TMSs may be homologous to those of members of Holin family 1.E.72.